Relations of Homo sapiens (23S)-23,25,26-trihydroxycalciol in Recon X, through Pathway Commons
The pairs below are inferred automatically from reactions and complexes. Any citations are for those, not for the pair itself.

(23S)-23,25,26-trihydroxycalciol is produced from (23S)-23,25-dihydroxycalciol [PMID 11012668]; (24R)-24,25-dihydroxycalciol [PMID 11012668].
(23S)-23,25,26-trihydroxycalciol is used to produce 25-Hydroxyvitamin D3-26,23-lactol [PMID 11012668]; hydrogen peroxide [PMID 11012668].